RHEA:83463: didehydrocampesine A + 2 AH2 = campesine A + 2 A

Left side:
- didehydrocampesine A [didehydrocampesine A(1+)]: CHEBI:233013; formula C16H20N3, charge 1; SMILES CC(C)[C@H]1C=N[C@@H](Cc2c[nH]c3ccccc23)C=[NH+]1
- 2 x AH2 [hydrogen donor]: CHEBI:17499; formula H2R, charge 0; SMILES [H]*[H]
Right side:
- campesine A [campesine A(1+)]: CHEBI:232509; formula C16H24N3, charge 1; SMILES CC(C)[C@H]1CN[C@@H](Cc2c[nH]c3ccccc23)C[NH2+]1
- 2 x A [hydrogen acceptor]: CHEBI:13193; formula R, charge 0; SMILES *
Reaction SMILES (left to right): CC(C)[C@H]1C=N[C@@H](CC2=CNC3=CC=CC=C23)C=[NH+]1.[H]*[H].[H]*[H]>>CC(C)[C@H]1CN[C@@H](CC2=CNC3=CC=CC=C23)C[NH2+]1.*.*
Status: approved, chemically balanced.

Enzymes curated in Swiss-Prot (1 proteins, 1 organisms):
- Aspergillus campestris (strain IBT 28561): cpsB, NmrA-like family domain-containing oxidoreductase cpsB (A0A2I1CSG7; physiological direction left-to-right; experimental; PMID:38527935)

Literature: PMID:38527935
